Caption: Scheme of green light-induced alcohol production in Synechocystis sp. PCC6803 (PCC 6803). a The biosynthetic pathway to produce isobutanol and 3-methyl-1-butanol (3MB) from captured CO2 via photosynthesis in PCC 6803. The CcaS/CcaR two-component system, which was derived from PCC6803, was applied to regulate the gene expression levels of keto-acid decarboxylase (kdc) and alcohol dehydrogenase (adh), which are required to produce isobutanol and 3MB via the amino acid biosynthesis pathway. b Scheme of regulation of gene expression under the control of the CcaS/CcaR system by red light and green light
Paper: Light-induced production of isobutanol and 3-methyl-1-butanol by metabolically engineered cyanobacteria. Shunichi Kobayashi, et al. Microb Cell Fact. 2022;21:7. PMC8740407, F1
Pathway figure: Light-induced production of isobutanol and 3-methyl-1-butanol by metabolically engineered cyanobacteria
